Schematic diagram illustrating the distinct and synergistic effects of Mg2+, H2, and OH- released from biodegradable Mg on bone regeneration
Degradation products of magnesium implant synergistically enhance bone regeneration: Unraveling the roles of hydrogen gas and alkaline environment. Yuanming An, et al. Bioact Mater. 2025 Apr;46(NA). PMC11732853, F8

Schematic diagram illustrating the distinct and synergistic effects of Mg2+, H2, and OH- released from biodegradable Mg on bone regeneration. (A) During the early osteoporotic fracture healing, the implantation of Mg-IMN releases Mg2+, H2, and OH- into tissues surrounding the fracture site. (B) The three degradation products directly enhance osteogenesis and reduce inflammation. Specifically, H2 and OH- (which create an alkaline pH environment) increase cell proliferation, while Mg2+ may primarily improves the extracellular matrix (ECM). (C) Mg2+, H2, and OH- contribute comparably to improved bone regeneration when implanted with Mg-IMN. This process involves the activation of sensory pathways and inhibition of sympathetic signaling. Notably, Mg2+ and H2, but not OH-, increase the synthesis of CGRP and inhibit adrenergic receptors

Possible Homo sapiens genes, matched automatically to the figure's text: MUC7, MCOLN1, CORD1, CALCA, S100A12, ADRB1, ADRB2
